# nitrogen regulatory protein P-II 1
KEGG ortholog K04751
Symbol: glnB

[Pathways]
- Two-component system (map02020)

[Genes in model organisms]
- Escherichia coli K-12 MG1655: glnB
- Bacillus subtilis subsp. subtilis 168: glnK
- Mycobacterium tuberculosis H37Rv: glnB
- Synechocystis sp. PCC 6803: glnB

[Cross-references]
- COG: COG0347
